ZNF410: pathway-derived functional interactions
Reactome functional interaction network. Organism: Homo sapiens.

ZNF410 is acted on by [expression control] GABPA.